Organism: Homo sapiens
Source: UbiBrowser, known E3 ligase substrates

Substrates (3):
- LMNB1 (lamin B1): PMID 29753763
- PCNA (proliferating cell nuclear antigen): PMID 29753763
- TP73 (tumor protein p73): PMID 12890487

E3 family: HECT
E3 ubiquitin ligase: HECW2 (HECT, C2 and WW domain containing E3 ubiquitin protein ligase 2)
